Relations of Homo sapiens RPL23AP87 in Comparative Toxicogenomics Database, through Pathway Commons

RPL23AP87 is affected by Lactic Acid [PMID 30851411]; N,N-diethyl-m-toluamide [PMID 28991164]; chloropicrin [PMID 26352163]; fipronil [PMID 28991164].